chuangxinmycin biosynthetic gene cluster from Actinoplanes tsinanensis (MIBiG BGC0001546)

Organism: Actinoplanes tsinanensis (NCBI taxon 2039464)
Biosynthetic class: other ('Alkaloid')
Locus: MG824991.1, positions 1-10917
Annotation: completeness unknown, quality questionable, entry retired (Duplicate of BGC0001485).

Compounds
chuangxinmycin: C12H11NO2S, 233.0510 Da; SMILES C[C@@H]1[C@@H](SC2=CC=CC3=C2C1=CN3)C(=O)O

Genes, in cluster order
cxm0 (AVL27075.1; 321 aa, - strand): tryptophanyl-tRNA synthetase
cxm1 (AVL27076.1; 340 aa, - strand): LysR family transcriptional regulator. predicted role: regulatory
cxm2 (AVL27077.1; 496 aa, + strand): MFS transporter. predicted role: transport
cxm3 (AVL27078.1; 238 aa, + strand): metal-dependent protease
cxm4 (AVL27079.1; 100 aa, + strand): sufur carrier protein
cxm5 (AVL27080.1; 404 aa, + strand): cytochrome P450. predicted role: biosynthetic, additional; domains p450
cxm6 (AVL27081.1; 318 aa, + strand): 2-dehydropantoate 2-reductase
cxm7 (AVL27082.1; 362 aa, + strand): PLP-dependent aminotransferase. predicted role: biosynthetic, additional; domain order Aminotran_1_2
cxm8 (AVL27083.1; 623 aa, + strand): B12-dependent radical S-adenosylmethionine. predicted role: biosynthetic; domains TIGR03975, PF04055
cxm9 (AVL27084.1; 243 aa, + strand): hypothetical protein

References: PMID 29565122

See also: BGC0001485